One subsystem of OptFlux repository model iOG654, a genome-scale metabolic model of Natronomonas pharaonis: 1 reaction.
The model file names no subsystems; reactions are grouped by the subsystem or pathway that their identifiers have in BiGG, VMH, KEGG or MetaCyc, so a group may be only a fragment of its pathway.

reaction | equation | compartment | EC | gene rule | PMID
Formamide amidohydrolase | Formamide + H2O → Formate + NH3 + H+ | intracellular | - | - | -

Subsystem: Cyanoamino acid metabolism